FGFR4 (fibroblast growth factor receptor 4)
Signalling relations curated in SPIKE. Organism: Homo sapiens.

- Member of: RTKs (family); FGFR (family)